WDR46: pathway-derived functional interactions
Reactome functional interaction network. Organism: Homo sapiens.

WDR46 is acted on by [activation, catalysis] EXOSC10, EXOSC5, MTREX, XRN2.
WDR46 is acted on by [activation, same complex, shared input] FCF1, HEATR1, NOL11, NOL6, RPS14, RPS2, RPS6, RPS7, RPS9, RRP36, RRP7A, UTP15, UTP18, UTP4, WDR43, WDR75.
WDR46 is acted on by [activation] BOP1, FTSJ3, NCL, NIP7, NOL12, RBM28, RPS11, RPS13, RPS15A, RPS16, RPS23, RPS24, RPS27, RPS27L, RPS28, RPS3A, RPS5, RPS8, RRP1.
WDR46 is acted on by [catalysis] C1D, EXOSC1, EXOSC2, EXOSC3, EXOSC4, EXOSC6, EXOSC7, EXOSC8, EXOSC9, MPHOSPH6.
WDR46 is functionally linked, without direction, to [same complex] BMS1, DCAF13, DDX47, DDX49, DDX52, DHX37, EMG1, FBL, IMP3, IMP4, KRR1, MPHOSPH10, NOC4L, NOP14, NOP56, NOP58, PDCD11, PWP2, RCL1, RRP9, SNU13, TBL3, UTP11, UTP14A, UTP20, UTP25, UTP3, UTP6, WDR3, WDR36.